MNXR159832: O-antigen group O:11 polymerase yielding a long O antigen chain length (25 repeat units)

Reaction: Periplasmic O antigen group O:11 polysaccharide with a long chain length (25 repeat units) + 24 undecaprenyl diphosphate = 25 Periplasmic O antigen group O:11 repeat unit on undecaprenyl diphosphate carrier
Not balanced or not checked.
Compounds:
- Periplasmic O antigen group O:11 polysaccharide with a long chain length (25 repeat units) (MNXM1092289; biggM:OA11__L)
- undecaprenyl diphosphate (MNXM1364680; chebi:53042), C55H92O7P2, charge 0, SMILES CC(C)=CCCC(C)=CCCC(C)=CCCC(C)=CCCC(C)=CCCC(C)=CCCC(C)=CCCC(C)=CCCC(C)=CCCC(C)=CCCC(C)=CCOP(=O)(O)OP(=O)(O)O
- Periplasmic O antigen group O:11 repeat unit on undecaprenyl diphosphate carrier (MNXM1094390; biggM:udcpdglcnac_a1_3_rmn_a1_4_gal_b1_4_man)

The same reaction in each source database:
- BiGG OA11PL (O-antigen group O:11 polymerase yielding a long O antigen chain length (25 repeat units)): 24 Undecaprenyl diphosphate + Periplasmic O antigen group O:11 polysaccharide with a long chain length (25 repeat units) = 25 Periplasmic O antigen group O:11 repeat unit on undecaprenyl diphosphate carrier
